Melanin biosynthesis: steps and enzymes across species

Class: Pigment biosynthesis. Curated in 20 organisms.

Members:
- 5,6-dihydroxyindole-2-carboxylic acid oxidase (EC 1.14.18.-), 7 proteins: 2 5,6-dihydroxyindole-2-carboxylate + O2 = 2 indole-5,6-quinone-2-carboxylate + 2 H2O
- L-dopachrome tautomerase (EC 5.3.3.12), 5 proteins: L-dopachrome = 5,6-dihydroxyindole-2-carboxylate
- Scytalone dehydratase (EC 4.2.1.94), 3 proteins: scytalone = 1,3,8-trihydroxynaphthalene + H2O
- 1,3,6,8-tetrahydroxynaphthalene synthase (EC 2.3.1.233), 3 proteins: 5 malonyl-CoA + 5 H(+) = naphthalene-1,3,6,8-tetrol + 5 CO2 + 5 CoA + H2O
- Multicopper oxidase abr1 (EC 1.-.-.-), 1 protein
- Laccase abr2 (EC 1.10.3.-), 1 protein
- Conidial pigment polyketide synthase alb1 (EC 2.3.1.-), 1 protein: 6 malonyl-CoA + acetyl-CoA + 6 H(+) = naphtopyrone YWA1 + 6 CO2 + 7 CoA + H2O
- Scytalone dehydratase arp1 (EC 4.2.1.94), 1 protein: scytalone = 1,3,8-trihydroxynaphthalene + H2O
- Hydroxynaphthalene reductase arp2 (EC 1.1.-.-), 1 protein
- Heptaketide hydrolyase ayg1 (EC 3.7.1.-), 1 protein
- Hydroxynaphthalene reductase BRN1 (EC 1.1.1.-), 1 protein
- Multicopper oxidase LAC1 (EC 1.-.-.-), 1 protein
- Conidial pigment polyketide synthase PKS1 (EC 2.3.1.-), 1 protein
- Multicopper oxidase VDAG_00034 (EC 1.-.-.-), 1 protein
- Protein MelA, 1 protein
- Laccase PFICI_06862 (EC 1.10.3.-), 1 protein
- Multicopper oxidase PfmaD (EC 1.-.-.-), 1 protein
- Conidial pigment polyketide synthase PfmaE (EC 2.3.1.-), 1 protein
- Tetrahydroxynaphthalene reductase PfmaG (EC 1.1.1.252), 1 protein: scytalone + NADP(+) = naphthalene-1,3,6,8-tetrol + NADPH + H(+)
- Trihydroxynaphthalene reductase PfmaI (EC 1.1.1.-), 1 protein
- Scytalone dehydratase PfmaJ (EC 4.2.1.94), 1 protein: scytalone = 1,3,8-trihydroxynaphthalene + H2O
- Probable tetrahydroxynaphthalene reductase MYCGRDRAFT_87994 (EC 1.1.1.252), 1 protein: scytalone + NADP(+) = naphthalene-1,3,6,8-tetrol + NADPH + H(+)
- Non-reducing polyketide synthase PKS1 (EC 2.3.1.-), 1 protein: 6 malonyl-CoA + acetyl-CoA + 6 H(+) = naphtopyrone YWA1 + 6 CO2 + 7 CoA + H2O
- Scytalone dehydratase SCD1 (EC 4.2.1.94), 1 protein: scytalone = 1,3,8-trihydroxynaphthalene + H2O
- Trihydroxynaphthalene reductase 1 (EC 1.1.1.-), 1 protein
- Trihydroxynaphthalene reductase (EC 1.1.1.-), 1 protein
- Tetrahydroxynaphthalene reductase (EC 1.1.1.252), 1 protein: scytalone + NADP(+) = naphthalene-1,3,6,8-tetrol + NADPH + H(+)
- L-dopachrome tautomerase yellow-f (EC 5.3.3.12), 1 protein: L-dopachrome = 5,6-dihydroxyindole-2-carboxylate
- L-dopachrome tautomerase yellow-f2 (EC 5.3.3.12), 1 protein: L-dopachrome = 5,6-dihydroxyindole-2-carboxylate
- Dopaminechrome tautomerase (EC 5.3.3.-), 1 protein: dopaminechrome = 5,6-dihydroxyindole
